G1 phase
Signalling relations curated in SPIKE. Organism: Homo sapiens.

- Downstream: G1 phase inhibits (-) HR [Karlsson 2007, PMID 17963495]
- Interacts with: NHEJ [PMID 17963495]